MRPL37 (SGD:S000000472)
Organism: Saccharomyces cerevisiae S288C
Type: Gene Ontology causal activity model

Annotated activities:
- MRPL37 acts in mitochondrial translation [curator inference: PMID 2060626]
- MRPL37 has structural constituent of ribosome [direct assay: PMID 2060626]
Other statements:
- MRPL37 (located in mitochondrion) [high throughput direct assay: PMID 16823961]
- MRPL37 (part of mitochondrial large ribosomal subunit) [direct assay: PMID 2060626]